HTRA2 (Homo sapiens): relations recorded in PhosphoSitePlus

HTRA2 has its phosphorylation controlled by AKT1 [PMID 17311912]; AKT2 [PMID 17311912]; CDK5 [PMID 17906618, 21701498]; MAPK12 [PMID 17906618, 21701498, 21701785, 24662565]; MAPK14 [PMID 17906618, 21701498, 21701785, 24662565].